# 34a-Deoxy-rifamycin W
KEGG compound C14721

Properties
  Formula: C35H45NO10
  Exact mass: 639.3043
  Mol weight: 639.73

Reactions
  Proansamycin X <=> 34a-Deoxy-rifamycin W (R06599)
  34a-Deoxy-rifamycin W <=> Rifamycin W (R06991)

Pathways
  Biosynthesis of ansamycins (map01051)
  Biosynthesis of secondary metabolites (map01110)

Classification
  Lipids > PK  Polyketides > PK05 Ansamycins and related polyketides

Cross-references
  CAS: 442871-33-2
  PubChem: 17395720
  KNApSAcK: C00015234
  NIKKAJI: J1.718.322B
